Caption: The glycolytic intermediates, dihydroxyacetone-phosphate (DHAP), and phosphoenolpyruvate (PEP) are imported into the apicoplast by the apicoplast phosphate transporter (APT) and converted to glycerol 3-phosphate (G3P) and acetyl-CoA, respectively. Acetyl-CoA is used by the FASII to generate, predominantly, C12 and C14 FA chains, which are transferred to G3P by TgATS1 to form lysophosphatidic acid (LPA). These LPA species are exported to the endoplasmic reticulum (ER) by an as yet unidentified transport system to generate bulk PC, PI and PE (shown as head groups with C, I and E, respectively). All PC, PI and PE species could then be elongated by elongase enzymes (ELO) before being exported to contribute to general parasite membrane biogenesis. Note: PI may also me assembled by PI synthase outside of the ER, most likely in the Golgi apparatus.
Paper: Apicoplast-Localized Lysophosphatidic Acid Precursor Assembly Is Required for Bulk Phospholipid Synthesis in Toxoplasma gondii and Relies on an Algal/Plant-Like Glycerol 3-Phosphate Acyltransferase. Souad Amiar, et al. PLoS Pathog. 2016 Aug;12(8):e1005765. PMC4973916, F9
Pathway figure: Apicoplast-Localized Lysophosphatidic Acid Precursor Assembly Is Required for Bulk Phospholipid Synthesis in Toxoplasma gondii and Relies on an Algal/Plant-Like Glycerol 3-Phosphate Acyltransferase
